Pathway figure: CRGD-induced apoptosis hypothetical pathway
Paper: Breast Tumor Microenvironment: Proteomics Highlights the Treatments Targeting Secretome. Shui-Tein Chen, et al. J Proteome Res. ;7(4):1379-1387. PMC3070414, F2
Text mining of the figure suggests these Homo sapiens genes: CASP10, CASP9, CASP6, CASP1, CASP8, CASP14, CASP5, CASP3, CASP7, CASP4, CASP12, CASP2

Caption: The cRGD-induced apoptosis hypothetical pathway. The tripeptide RGD is a common domain in ECM ligands (such as fibronectin, fibrinogen, and vitronectin) for integrin binding. cRGD is a synthetic tripeptide with a similar structure with RGD in the integrin binding ligands. This is a proposed signaling pathway by which interaction of cRGD with integrin α5β3 in the plasma membrane leads to cancer cell apoptosis via caspase-9 activation.
